tRNA uracil 4-sulfurtransferase
Rhea reaction RHEA:24176

Enzyme classification: EC 2.8.1.4, tRNA uracil 4-sulfurtransferase
Equation: [ThiI sulfur-carrier protein]-S-sulfanyl-L-cysteine + a uridine in tRNA + 2 reduced [2Fe-2S]-[ferredoxin] + ATP + H(+) = [ThiI sulfur-carrier protein]-L-cysteine + a 4-thiouridine in tRNA + 2 oxidized [2Fe-2S]-[ferredoxin] + AMP + diphosphate
Left side:
- [ThiI sulfur-carrier protein]-S-sulfanyl-L-cysteine: GENERIC:13338; reactive part S-sulfanyl-L-cysteine residue (CHEBI:61963)
- a uridine in tRNA: GENERIC:13339; reactive part UMP residue (CHEBI:65315)
- ATP [ATP(4−)]: CHEBI:30616; formula C10H12N5O13P3, charge -4; SMILES Nc1ncnc2c1ncn2[C@@H]1O[C@H](COP(=O)([O-])OP(=O)([O-])OP(=O)([O-])[O-])[C@@H](O)[C@H]1O
- H(+) [hydron]: CHEBI:15378; formula H, charge 1; SMILES [H+]
- 2 x reduced [2Fe-2S]-[ferredoxin]: GENERIC:10001; reactive part [2Fe-2S](1+) (CHEBI:33738)
Right side:
- [ThiI sulfur-carrier protein]-L-cysteine: GENERIC:13337; reactive part L-cysteine residue (CHEBI:29950)
- a 4-thiouridine in tRNA: GENERIC:13340; reactive part 4-thiouridine 5'-phosphate residue (CHEBI:136798)
- AMP [adenosine 5'-monophosphate(2−)]: CHEBI:456215; formula C10H12N5O7P, charge -2; SMILES Nc1ncnc2c1ncn2[C@@H]1O[C@H](COP(=O)([O-])[O-])[C@@H](O)[C@H]1O
- diphosphate [diphosphate(3−)]: CHEBI:33019; formula HO7P2, charge -3; SMILES O=P([O-])([O-])OP(=O)([O-])O
- 2 x oxidized [2Fe-2S]-[ferredoxin]: GENERIC:10000; reactive part [2Fe-2S](2+) (CHEBI:33737)
Reaction SMILES (left to right): *N[C@@H](CSS)C(*)=O.*O[C@H]1[C@@H](O)[C@H](N2C=CC(=O)NC2=O)O[C@@H]1COP(*)(=O)[O-].S1[Fe]S[Fe+]1.S1[Fe]S[Fe+]1.NC1=NC=NC2=C1N=CN2[C@@H]1O[C@H](COP(=O)([O-])OP(=O)([O-])OP(=O)([O-])[O-])[C@@H](O)[C@H]1O.[H+]>>*N[C@@H](CS)C(*)=O.*O[C@H]1[C@@H](O)[C@H](N2C=CC(=S)NC2=O)O[C@@H]1COP(*)(=O)[O-].S1[Fe+]S[Fe+]1.S1[Fe+]S[Fe+]1.NC1=NC=NC2=C1N=CN2[C@@H]1O[C@H](COP(=O)([O-])[O-])[C@@H](O)[C@H]1O.O=P([O-])([O-])OP(=O)([O-])O
Status: approved, chemically balanced.
Gene Ontology function: GO:0140741 tRNA-uracil-4 sulfurtransferase activity
Cross-references: EcoCyc RXN-18388; MetaCyc RXN-18388; KEGG R03923

Enzymes curated in Swiss-Prot (287 proteins, 287 organisms):
- Escherichia coli (strain K12): thiI, tRNA sulfurtransferase (P77718; experimental; PMID:10753862)
- Acetivibrio thermocellus (strain ATCC 27405 / DSM 1237 / JCM 9322 / NBRC 103400 / NCIMB 10682 / NRRL B-4536 / VPI 7372) (Clostridium thermocellum): thiI, Probable tRNA sulfurtransferase (A3DEB6; by sequence model)
- Acholeplasma laidlawii (strain PG-8A): thiI, Probable tRNA sulfurtransferase (A9NHG7; by sequence model)
- Actinobacillus succinogenes (strain ATCC 55618 / DSM 22257 / CCUG 43843 / 130Z): thiI, tRNA sulfurtransferase (A6VQ53; by sequence model)
- Aeromonas hydrophila subsp. hydrophila (strain ATCC 7966 / DSM 30187 / BCRC 13018 / CCUG 14551 / JCM 1027 / KCTC 2358 / NCIMB 9240 / NCTC 8049): thiI, tRNA sulfurtransferase (A0KIY0; by sequence model)
- Aeromonas salmonicida (strain A449): thiI, tRNA sulfurtransferase (A4SP64; by sequence model)
- Aeropyrum pernix (strain ATCC 700893 / DSM 11879 / JCM 9820 / NBRC 100138 / K1): thiI, Probable tRNA sulfurtransferase (Q9YEW8; by sequence model)
- Agathobacter rectalis (strain ATCC 33656 / DSM 3377 / JCM 17463 / KCTC 5835 / VPI 0990) (Eubacterium rectale): thiI, Probable tRNA sulfurtransferase (C4ZAY9; by sequence model)
- Aliivibrio fischeri (strain ATCC 700601 / ES114) (Vibrio fischeri): thiI, tRNA sulfurtransferase (Q5E6Y5; by sequence model)
- Aliivibrio fischeri (strain MJ11) (Vibrio fischeri): thiI, tRNA sulfurtransferase (B5FBH1; by sequence model)
- Aliivibrio salmonicida (strain LFI1238) (Vibrio salmonicida (strain LFI1238)): thiI, tRNA sulfurtransferase (B6EIB2; by sequence model)
- Alkaliphilus metalliredigens (strain QYMF): thiI, Probable tRNA sulfurtransferase (A6TQ96; by sequence model)
- Alkaliphilus oremlandii (strain OhILAs) (Clostridium oremlandii (strain OhILAs)): thiI, Probable tRNA sulfurtransferase (A8MHS1; by sequence model)
- Anoxybacillus flavithermus (strain DSM 21510 / WK1): thiI, Probable tRNA sulfurtransferase (B7GGQ4; by sequence model)
- Archaeoglobus fulgidus (strain ATCC 49558 / DSM 4304 / JCM 9628 / NBRC 100126 / VC-16): thiI, Probable tRNA sulfurtransferase (O29382; by sequence model)
- Azotobacter vinelandii (strain DJ / ATCC BAA-1303): thiI, tRNA sulfurtransferase (C1DHW2; by sequence model)
- Bacillus anthracis: thiI, Probable tRNA sulfurtransferase (Q81KU0)
- Bacillus anthracis (strain A0248): thiI, Probable tRNA sulfurtransferase (C3PBB3; by sequence model)
- Bacillus anthracis (strain CDC 684 / NRRL 3495): thiI, Probable tRNA sulfurtransferase (C3L9V4; by sequence model)
- Bacillus cereus (strain 03BB102): thiI, Probable tRNA sulfurtransferase (C1EUZ5; by sequence model)
- Bacillus cereus (strain AH187): thiI, Probable tRNA sulfurtransferase (B7HSI4; by sequence model)
- Bacillus cereus (strain AH820): thiI, Probable tRNA sulfurtransferase (B7JS23; by sequence model)
- Bacillus cereus (strain ATCC 10987 / NRS 248): thiI, Probable tRNA sulfurtransferase (Q72Z85; by sequence model)
- Bacillus cereus (strain ATCC 14579 / DSM 31 / CCUG 7414 / JCM 2152 / NBRC 15305 / NCIMB 9373 / NCTC 2599 / NRRL B-3711): thiI, Probable tRNA sulfurtransferase (Q817B1; by sequence model)
- Bacillus cereus (strain B4264): thiI, Probable tRNA sulfurtransferase (B7H703; by sequence model)
- Bacillus cereus (strain G9842): thiI, Probable tRNA sulfurtransferase (B7IK47; by sequence model)
- Bacillus cereus (strain Q1): thiI, Probable tRNA sulfurtransferase (B9J151; by sequence model)
- Bacillus cereus (strain ZK / E33L): thiI, Probable tRNA sulfurtransferase (Q633E8; by sequence model)
- Bacillus cytotoxicus (strain DSM 22905 / CIP 110041 / 391-98 / NVH 391-98): thiI, Probable tRNA sulfurtransferase (A7GTS8; by sequence model)
- Bacillus licheniformis (strain ATCC 14580 / DSM 13 / JCM 2505 / CCUG 7422 / NBRC 12200 / NCIMB 9375 / NCTC 10341 / NRRL NRS-1264 / Gibson 46): thiI, Probable tRNA sulfurtransferase (Q65G52; by sequence model)
- Bacillus pumilus (strain SAFR-032): thiI, Probable tRNA sulfurtransferase (A8FG94; by sequence model)
- Bacillus subtilis (strain 168): thiI, Probable tRNA sulfurtransferase (O34595; by sequence model)
- Bacillus thuringiensis (strain Al Hakam): thiI, Probable tRNA sulfurtransferase (A0RJN9; by sequence model)
- Bacillus thuringiensis subsp. konkukian (strain 97-27): thiI, Probable tRNA sulfurtransferase (Q6HCN0; by sequence model)
- Bacillus velezensis (strain DSM 23117 / BGSC 10A6 / LMG 26770 / FZB42) (Bacillus amyloliquefaciens subsp. plantarum): thiI, Probable tRNA sulfurtransferase (A7Z7N3; by sequence model)
- Blochmanniella pennsylvanica (strain BPEN): thiI, tRNA sulfurtransferase (Q493G5; by sequence model)
- Brevibacillus brevis (strain 47 / JCM 6285 / NBRC 100599): thiI, Probable tRNA sulfurtransferase (C0ZH32; by sequence model)
- Caldanaerobacter subterraneus subsp. tengcongensis (strain DSM 15242 / JCM 11007 / NBRC 100824 / MB4) (Thermoanaerobacter tengcongensis): thiI, Probable tRNA sulfurtransferase (Q8R9F0)
- Citrobacter koseri (strain ATCC BAA-895 / CDC 4225-83 / SGSC4696): thiI, tRNA sulfurtransferase (A8AK31; by sequence model)
- Clostridioides difficile (strain 630) (Peptoclostridium difficile): thiI, Probable tRNA sulfurtransferase (Q189U8; by sequence model)
- Clostridium acetobutylicum (strain ATCC 824 / DSM 792 / JCM 1419 / IAM 19013 / LMG 5710 / NBRC 13948 / NRRL B-527 / VKM B-1787 / 2291 / W): thiI, Probable tRNA sulfurtransferase (Q97EY4; by sequence model)
- Clostridium botulinum (strain Alaska E43 / Type E3): thiI, Probable tRNA sulfurtransferase (B2UX29; by sequence model)
- Clostridium kluyveri (strain ATCC 8527 / DSM 555 / NBRC 12016 / NCIMB 10680 / K1): thiI, Probable tRNA sulfurtransferase (A5N6D9; by sequence model)
- Clostridium kluyveri (strain NBRC 12016): thiI, Probable tRNA sulfurtransferase (B9DZV9; by sequence model)
- Clostridium perfringens (strain 13 / Type A): thiI, Probable tRNA sulfurtransferase (Q8XKI3; by sequence model)
- Clostridium perfringens (strain ATCC 13124 / DSM 756 / JCM 1290 / NCIMB 6125 / NCTC 8237 / Type A): thiI, Probable tRNA sulfurtransferase (Q0TQI5; by sequence model)
- Clostridium perfringens (strain SM101 / Type A): thiI, Probable tRNA sulfurtransferase (Q0ST36; by sequence model)
- Colwellia psychrerythraea (strain 34H / ATCC BAA-681) (Vibrio psychroerythus): thiI, tRNA sulfurtransferase (Q487C7; by sequence model)
- Coxiella burnetii (strain RSA 493 / Nine Mile phase I): thiI, Probable tRNA sulfurtransferase (Q83CD9; by sequence model)
- Desulfurococcus amylolyticus (strain DSM 18924 / JCM 16383 / VKM B-2413 / 1221n) (Desulfurococcus kamchatkensis): thiI, tRNA sulfurtransferase (B8D4I6; by sequence model)
- Ectopseudomonas mendocina (strain ymp) (Pseudomonas mendocina): thiI, tRNA sulfurtransferase (A4XZX0; by sequence model)
- Edwardsiella ictaluri (strain 93-146): thiI, tRNA sulfurtransferase (C5BCI2; by sequence model)
- Enterococcus faecalis (strain ATCC 700802 / V583): thiI, Probable tRNA sulfurtransferase (Q82ZW3; by sequence model)
- Erwinia tasmaniensis (strain DSM 17950 / CFBP 7177 / CIP 109463 / NCPPB 4357 / Et1/99): thiI, tRNA sulfurtransferase (B2VHS0; by sequence model)
- Escherichia coli (strain 55989 / EAEC): thiI, tRNA sulfurtransferase (B7L657; by sequence model)
- Escherichia coli (strain ATCC 8739 / DSM 1576 / NBRC 3972 / NCIMB 8545 / WDCM 00012 / Crooks): thiI, tRNA sulfurtransferase (B1J026; by sequence model)
- Escherichia coli (strain K12 / DH10B): thiI, tRNA sulfurtransferase (B1XF11; by sequence model)
- Escherichia coli (strain K12 / MC4100 / BW2952): thiI, tRNA sulfurtransferase (C4ZTI0; by sequence model)
- Escherichia coli (strain SE11): thiI, tRNA sulfurtransferase (B6HZM6; by sequence model)
- Escherichia coli (strain SMS-3-5 / SECEC): thiI, tRNA sulfurtransferase (B1LJH3; by sequence model)
- Escherichia coli (strain UTI89 / UPEC): thiI, tRNA sulfurtransferase (Q1RFB7; by sequence model)
- Escherichia coli O127:H6 (strain E2348/69 / EPEC): thiI, tRNA sulfurtransferase (B7UJP6; by sequence model)
- Escherichia coli O139:H28 (strain E24377A / ETEC): thiI, tRNA sulfurtransferase (A7ZIH7; by sequence model)
- Escherichia coli O157:H7: thiI, tRNA sulfurtransferase (Q8XE74; by sequence model)
- Escherichia coli O157:H7 (strain EC4115 / EHEC): thiI, tRNA sulfurtransferase (B5Z3S9; by sequence model)
- Escherichia coli O17:K52:H18 (strain UMN026 / ExPEC): thiI, tRNA sulfurtransferase (B7N8X6; by sequence model)
- Escherichia coli O1:K1 / APEC: thiI, tRNA sulfurtransferase (A1A892; by sequence model)
- Escherichia coli O45:K1 (strain S88 / ExPEC): thiI, tRNA sulfurtransferase (B7MD81; by sequence model)
- Escherichia coli O6:H1 (strain CFT073 / ATCC 700928 / UPEC): thiI, tRNA sulfurtransferase (Q8FKB7; by sequence model)
- Escherichia coli O7:K1 (strain IAI39 / ExPEC): thiI, tRNA sulfurtransferase (B7NJ74; by sequence model)
- Escherichia coli O8 (strain IAI1): thiI, tRNA sulfurtransferase (B7M3R2; by sequence model)
- Escherichia coli O81 (strain ED1a): thiI, tRNA sulfurtransferase (B7MQD8; by sequence model)
- Escherichia coli O9:H4 (strain HS): thiI, tRNA sulfurtransferase (A7ZX76; by sequence model)
- Escherichia fergusonii (strain ATCC 35469 / DSM 13698 / CCUG 18766 / IAM 14443 / JCM 21226 / LMG 7866 / NBRC 102419 / NCTC 12128 / CDC 0568-73): thiI, tRNA sulfurtransferase (B7LMG4; by sequence model)
- Finegoldia magna (strain ATCC 29328 / DSM 20472 / WAL 2508) (Peptostreptococcus magnus): thiI, Probable tRNA sulfurtransferase (B0RZV0; by sequence model)
- Geobacillus kaustophilus (strain HTA426): thiI, Probable tRNA sulfurtransferase (Q5KW56; by sequence model)
- Geobacillus sp. (strain WCH70): thiI, Probable tRNA sulfurtransferase (C5D693; by sequence model)
- Geobacillus thermodenitrificans (strain NG80-2): thiI, Probable tRNA sulfurtransferase (A4IRT9; by sequence model)
- Haemophilus ducreyi (strain 35000HP / ATCC 700724): thiI, tRNA sulfurtransferase (Q7VKR6; by sequence model)
- Haemophilus influenzae (strain 86-028NP): thiI, tRNA sulfurtransferase (Q4QKG3; by sequence model)
- Haemophilus influenzae (strain PittEE): thiI, tRNA sulfurtransferase (A5UC48; by sequence model)
- Haemophilus influenzae (strain PittGG): thiI, tRNA sulfurtransferase (A5UEV3; by sequence model)
- Halalkalibacterium halodurans (strain ATCC BAA-125 / DSM 18197 / FERM 7344 / JCM 9153 / C-125) (Bacillus halodurans): thiI, Probable tRNA sulfurtransferase (Q9K804; by sequence model)
- Halobacterium salinarum (strain ATCC 29341 / DSM 671 / R1): thiI, Probable tRNA sulfurtransferase (B0R5A9; by sequence model)
- Halobacterium salinarum (strain ATCC 700922 / JCM 11081 / NRC-1) (Halobacterium halobium): thiI, Probable tRNA sulfurtransferase (Q9HQ72; by sequence model)
- Halothermothrix orenii (strain H 168 / OCM 544 / DSM 9562): thiI, Probable tRNA sulfurtransferase (B8D0L5; by sequence model)
- Histophilus somni (strain 129Pt) (Haemophilus somnus): thiI, tRNA sulfurtransferase (Q0I3G4; by sequence model)
- Histophilus somni (strain 2336) (Haemophilus somnus): thiI, tRNA sulfurtransferase (B0UUA1; by sequence model)
- Klebsiella pneumoniae subsp. pneumoniae (strain ATCC 700721 / MGH 78578): thiI, tRNA sulfurtransferase (A6T5F6; by sequence model)
- Klebsiella variicola (strain 342) (Klebsiella pneumoniae): thiI, tRNA sulfurtransferase (B5Y0W8; by sequence model)
- Lachnoclostridium phytofermentans (strain ATCC 700394 / DSM 18823 / ISDg) (Clostridium phytofermentans): thiI, Probable tRNA sulfurtransferase (A9KKT0; by sequence model)
- Lachnospira eligens (strain ATCC 27750 / DSM 3376 / VPI C15-48 / C15-B4) (Eubacterium eligens): thiI, Probable tRNA sulfurtransferase (C4Z0P7; by sequence model)
- Lacticaseibacillus casei (strain BL23) (Lactobacillus casei): thiI, Probable tRNA sulfurtransferase (B3WDV9; by sequence model)
- Lacticaseibacillus paracasei (strain ATCC 334 / BCRC 17002 / CCUG 31169 / CIP 107868 / KCTC 3260 / NRRL B-441) (Lactobacillus paracasei): thiI, Probable tRNA sulfurtransferase (Q039U0; by sequence model)
- Lactiplantibacillus plantarum (strain ATCC BAA-793 / NCIMB 8826 / WCFS1) (Lactobacillus plantarum): thiI, Probable tRNA sulfurtransferase (Q88UX4; by sequence model)
- Lactobacillus acidophilus (strain ATCC 700396 / NCK56 / N2 / NCFM): thiI, Probable tRNA sulfurtransferase (Q5FKW9; by sequence model)
- Lactobacillus delbrueckii subsp. bulgaricus (strain ATCC BAA-365 / Lb-18): thiI, Probable tRNA sulfurtransferase (Q04B89; by sequence model)
- Lactobacillus gasseri (strain ATCC 33323 / DSM 20243 / BCRC 14619 / CIP 102991 / JCM 1131 / KCTC 3163 / NCIMB 11718 / NCTC 13722 / AM63): thiI, Probable tRNA sulfurtransferase (Q042N0; by sequence model)
- Lactobacillus helveticus (strain DPC 4571): thiI, Probable tRNA sulfurtransferase (A8YUL5; by sequence model)
- Lactobacillus johnsonii (strain CNCM I-12250 / La1 / NCC 533): thiI, Probable tRNA sulfurtransferase (Q74K02; by sequence model)
- Lactococcus lactis subsp. cremoris (strain MG1363): thiI, Probable tRNA sulfurtransferase (A2RIA6; by sequence model)
- Lactococcus lactis subsp. lactis (strain IL1403) (Streptococcus lactis): thiI, Probable tRNA sulfurtransferase (Q9CII1; by sequence model)
- Latilactobacillus sakei subsp. sakei (strain 23K) (Lactobacillus sakei subsp. sakei): thiI, Probable tRNA sulfurtransferase (Q38XD3; by sequence model)
- Levilactobacillus brevis (strain ATCC 367 / BCRC 12310 / CIP 105137 / JCM 1170 / LMG 11437 / NCIMB 947 / NCTC 947) (Lactobacillus brevis): thiI, Probable tRNA sulfurtransferase (Q03R12; by sequence model)
- Ligilactobacillus salivarius (strain UCC118) (Lactobacillus salivarius): thiI, Probable tRNA sulfurtransferase (Q1WT71; by sequence model)
- Limosilactobacillus fermentum (strain NBRC 3956 / LMG 18251) (Lactobacillus fermentum): thiI, Probable tRNA sulfurtransferase (B2GAZ4; by sequence model)
- Limosilactobacillus reuteri (strain DSM 20016) (Lactobacillus reuteri): thiI, Probable tRNA sulfurtransferase (A5VIU7; by sequence model)
- Limosilactobacillus reuteri subsp. reuteri (strain JCM 1112) (Lactobacillus reuteri): thiI, Probable tRNA sulfurtransferase (B2G6C3; by sequence model)
- Listeria innocua serovar 6a (strain ATCC BAA-680 / CLIP 11262): thiI, Probable tRNA sulfurtransferase (Q92BB6; by sequence model)
- Listeria monocytogenes serotype 4a (strain HCC23): thiI, Probable tRNA sulfurtransferase (B8DHE9; by sequence model)
- Listeria monocytogenes serotype 4b (strain CLIP80459): thiI, Probable tRNA sulfurtransferase (C1KVN9; by sequence model)
- Listeria monocytogenes serotype 4b (strain F2365): thiI, Probable tRNA sulfurtransferase (Q71Z75; by sequence model)
- Listeria monocytogenes serovar 1/2a (strain ATCC BAA-679 / EGD-e): thiI, Probable tRNA sulfurtransferase (Q8Y6U0; by sequence model)
- Listeria welshimeri serovar 6b (strain ATCC 35897 / DSM 20650 / CCUG 15529 / CIP 8149 / NCTC 11857 / SLCC 5334 / V8): thiI, Probable tRNA sulfurtransferase (A0AJ41; by sequence model)
- Lysinibacillus sphaericus (strain C3-41): thiI, Probable tRNA sulfurtransferase (B1HX36; by sequence model)
- Macrococcoides caseolyticum (strain JCSC5402) (Macrococcus caseolyticus): thiI, Probable tRNA sulfurtransferase (B9E7C5; by sequence model)
- Malacoplasma penetrans (strain HF-2) (Mycoplasma penetrans): thiI, Probable tRNA sulfurtransferase (Q8EVH8; by sequence model)
- Mannheimia succiniciproducens (strain KCTC 0769BP / MBEL55E): thiI, tRNA sulfurtransferase (Q65TP1; by sequence model)
- Marinobacter nauticus (strain ATCC 700491 / DSM 11845 / VT8) (Marinobacter aquaeolei): thiI, tRNA sulfurtransferase (A1U6U9; by sequence model)
- Metamycoplasma arthritidis (strain 158L3-1) (Mycoplasma arthritidis): thiI, Probable tRNA sulfurtransferase (B3PLZ2; by sequence model)
- Methanobrevibacter smithii (strain ATCC 35061 / DSM 861 / OCM 144 / PS): thiI, Probable tRNA sulfurtransferase (A5UKU4; by sequence model)
- Methanocaldococcus jannaschii (strain ATCC 43067 / DSM 2661 / JAL-1 / JCM 10045 / NBRC 100440) (Methanococcus jannaschii): thiI, Probable tRNA sulfurtransferase (Q58341; by sequence model)
- Methanosarcina acetivorans (strain ATCC 35395 / DSM 2834 / JCM 12185 / C2A): thiI, Probable tRNA sulfurtransferase (Q8TQS4; by sequence model)
- Methanosarcina mazei (strain ATCC BAA-159 / DSM 3647 / Goe1 / Go1 / JCM 11833 / OCM 88) (Methanosarcina frisia): thiI, Probable tRNA sulfurtransferase (Q8PU39; by sequence model)
- Methanothermobacter thermautotrophicus (strain ATCC 29096 / DSM 1053 / JCM 10044 / NBRC 100330 / Delta H) (Methanobacterium thermoautotrophicum): thiI, Probable tRNA sulfurtransferase (O27720; by sequence model)
- Moorella thermoacetica (strain ATCC 39073 / JCM 9320): thiI, Probable tRNA sulfurtransferase (Q2RM06; by sequence model)
- Mycoplasmoides genitalium (strain ATCC 33530 / DSM 19775 / NCTC 10195 / G37) (Mycoplasma genitalium): thiI, Probable tRNA sulfurtransferase (P47612; by sequence model)
- Mycoplasmoides pneumoniae (strain ATCC 29342 / M129 / Subtype 1) (Mycoplasma pneumoniae): thiI, Probable tRNA sulfurtransferase (P75228; by sequence model)
- Mycoplasmopsis agalactiae (strain NCTC 10123 / CIP 59.7 / PG2) (Mycoplasma agalactiae): thiI, Probable tRNA sulfurtransferase (A5IXS0; by sequence model)
- Mycoplasmopsis pulmonis (strain UAB CTIP) (Mycoplasma pulmonis): thiI, Probable tRNA sulfurtransferase (Q98PK4; by sequence model)
- Mycoplasmopsis synoviae (strain 53) (Mycoplasma synoviae): thiI, Probable tRNA sulfurtransferase (Q4A5Q7; by sequence model)
- Natranaerobius thermophilus (strain ATCC BAA-1301 / DSM 18059 / JW/NM-WN-LF): thiI, Probable tRNA sulfurtransferase (B2A8M8; by sequence model)
- Nocardia farcinica (strain IFM 10152): thiI, Probable tRNA sulfurtransferase (Q5YY71; by sequence model)
- Oceanobacillus iheyensis (strain DSM 14371 / CIP 107618 / JCM 11309 / KCTC 3954 / HTE831): thiI, Probable tRNA sulfurtransferase (Q8EPB3; by sequence model)
- Pasteurella multocida (strain Pm70): thiI, tRNA sulfurtransferase (P57849; by sequence model)
- Pectobacterium atrosepticum (strain SCRI 1043 / ATCC BAA-672) (Erwinia carotovora subsp. atroseptica): thiI, tRNA sulfurtransferase (Q6D841; by sequence model)
- Pectobacterium carotovorum subsp. carotovorum (strain PC1): thiI, tRNA sulfurtransferase (C6DB40; by sequence model)
- Pediococcus pentosaceus (strain ATCC 25745 / CCUG 21536 / LMG 10740 / 183-1w): thiI, Probable tRNA sulfurtransferase (Q03EN8; by sequence model)
- Photobacterium profundum (strain SS9): thiI, tRNA sulfurtransferase (Q6LU02; by sequence model)
- Photorhabdus laumondii subsp. laumondii (strain DSM 15139 / CIP 105565 / TT01) (Photorhabdus luminescens subsp. laumondii): thiI, tRNA sulfurtransferase (Q7N0J9; by sequence model)
- Proteus mirabilis (strain HI4320): thiI, tRNA sulfurtransferase (B4EU34; by sequence model)
- Pseudomonas aeruginosa (strain ATCC 15692 / DSM 22644 / CIP 104116 / JCM 14847 / LMG 12228 / 1C / PRS 101 / PAO1): thiI, tRNA sulfurtransferase (Q9HU66; by sequence model)
- Pseudomonas aeruginosa (strain LESB58): thiI, tRNA sulfurtransferase (B7V3L1; by sequence model)
- Pseudomonas aeruginosa (strain UCBPP-PA14): thiI, tRNA sulfurtransferase (Q02EP8; by sequence model)
- Pseudomonas fluorescens (strain Pf0-1): thiI, tRNA sulfurtransferase (Q3KJG6; by sequence model)
- Pseudomonas fluorescens (strain SBW25): thiI, tRNA sulfurtransferase (C3K7D0; by sequence model)
- Pseudomonas paraeruginosa (strain DSM 24068 / PA7) (Pseudomonas aeruginosa (strain PA7)): thiI, tRNA sulfurtransferase (A6VDN5; by sequence model)
- Pseudomonas putida (strain ATCC 47054 / DSM 6125 / CFBP 8728 / NCIMB 11950 / KT2440): thiI, tRNA sulfurtransferase (Q88CY4; by sequence model)
- Pseudomonas syringae pv. syringae (strain B728a): thiI, tRNA sulfurtransferase (Q4ZLX9; by sequence model)
- Pseudomonas syringae pv. tomato (strain ATCC BAA-871 / DC3000): thiI, tRNA sulfurtransferase (Q88AM9; by sequence model)
- Psychromonas ingrahamii (strain DSM 17664 / CCUG 51855 / 37): thiI, tRNA sulfurtransferase (A1SWV3; by sequence model)
- Pyrobaculum aerophilum (strain ATCC 51768 / DSM 7523 / JCM 9630 / CIP 104966 / NBRC 100827 / IM2): thiI, tRNA sulfurtransferase (Q8ZT61; by sequence model)
- Saccharolobus islandicus (strain L.S.2.15 / Lassen #1) (Sulfolobus islandicus): thiI, Probable tRNA sulfurtransferase (C3MR91; by sequence model)
- Saccharolobus islandicus (strain M.14.25 / Kamchatka #1) (Sulfolobus islandicus): thiI, Probable tRNA sulfurtransferase (C3MXI0; by sequence model)
- Saccharolobus islandicus (strain M.16.27) (Sulfolobus islandicus): thiI, Probable tRNA sulfurtransferase (C3MZC6; by sequence model)
- Saccharolobus islandicus (strain M.16.4 / Kamchatka #3) (Sulfolobus islandicus): thiI, Probable tRNA sulfurtransferase (C4KIK6; by sequence model)
- Saccharolobus islandicus (strain Y.G.57.14 / Yellowstone #1) (Sulfolobus islandicus): thiI, Probable tRNA sulfurtransferase (C3N7E8; by sequence model)
- Saccharolobus islandicus (strain Y.N.15.51 / Yellowstone #2) (Sulfolobus islandicus): thiI, Probable tRNA sulfurtransferase (C3NG28; by sequence model)
- Saccharolobus solfataricus (strain ATCC 35092 / DSM 1617 / JCM 11322 / P2) (Sulfolobus solfataricus): thiI, Probable tRNA sulfurtransferase (Q980G6; by sequence model)
- Saccharophagus degradans (strain 2-40 / ATCC 43961 / DSM 17024): thiI, tRNA sulfurtransferase (Q21NG2; by sequence model)
- Salmonella agona (strain SL483): thiI, tRNA sulfurtransferase (B5EXG6; by sequence model)
- Salmonella arizonae (strain ATCC BAA-731 / CDC346-86 / RSK2980): thiI, tRNA sulfurtransferase (A9MM39; by sequence model)
- Salmonella choleraesuis (strain SC-B67): thiI, tRNA sulfurtransferase (Q57SD9; by sequence model)
- Salmonella dublin (strain CT_02021853): thiI, tRNA sulfurtransferase (B5FKT0; by sequence model)
- Salmonella enteritidis PT4 (strain P125109): thiI, tRNA sulfurtransferase (B5QTH3; by sequence model)
- Salmonella gallinarum (strain 287/91 / NCTC 13346): thiI, tRNA sulfurtransferase (B5R6S6; by sequence model)
- Salmonella heidelberg (strain SL476): thiI, tRNA sulfurtransferase (B4T8R6; by sequence model)
- Salmonella newport (strain SL254): thiI, tRNA sulfurtransferase (B4SWR7; by sequence model)
- Salmonella paratyphi A (strain AKU_12601): thiI, tRNA sulfurtransferase (B5BDA7; by sequence model)
- Salmonella paratyphi A (strain ATCC 9150 / SARB42): thiI, tRNA sulfurtransferase (Q5PFQ4; by sequence model)
- Salmonella paratyphi B (strain ATCC BAA-1250 / SPB7): thiI, tRNA sulfurtransferase (A9MX06; by sequence model)
- Salmonella paratyphi C (strain RKS4594): thiI, tRNA sulfurtransferase (C0Q7V0; by sequence model)
- Salmonella schwarzengrund (strain CVM19633): thiI, tRNA sulfurtransferase (B4TMA5; by sequence model)
- Salmonella typhi: thiI, tRNA sulfurtransferase (Q8Z8X1; by sequence model)
- Salmonella typhimurium (strain LT2 / SGSC1412 / ATCC 700720): thiI, tRNA sulfurtransferase (P55913; by sequence model)
- Serratia proteamaculans (strain 568): thiI, tRNA sulfurtransferase (A8GAP5; by sequence model)
- Shewanella amazonensis (strain ATCC BAA-1098 / SB2B): thiI, tRNA sulfurtransferase (A1S8C9; by sequence model)
- Shewanella baltica (strain OS155 / ATCC BAA-1091): thiI, tRNA sulfurtransferase (A3D2B7; by sequence model)
- Shewanella baltica (strain OS185): thiI, tRNA sulfurtransferase (A6WL09; by sequence model)
- Shewanella baltica (strain OS195): thiI, tRNA sulfurtransferase (A9KTM0; by sequence model)
- Shewanella baltica (strain OS223): thiI, tRNA sulfurtransferase (B8EAU2; by sequence model)
- Shewanella denitrificans (strain OS217 / ATCC BAA-1090 / DSM 15013): thiI, tRNA sulfurtransferase (Q12L31; by sequence model)
- Shewanella frigidimarina (strain NCIMB 400): thiI, tRNA sulfurtransferase (Q07ZD9; by sequence model)
- Shewanella halifaxensis (strain HAW-EB4): thiI, tRNA sulfurtransferase (B0TQ31; by sequence model)
- Shewanella loihica (strain ATCC BAA-1088 / PV-4): thiI, tRNA sulfurtransferase (A3QGN4; by sequence model)
- Shewanella oneidensis (strain ATCC 700550 / JCM 31522 / CIP 106686 / LMG 19005 / NCIMB 14063 / MR-1): thiI, tRNA sulfurtransferase (Q8EGR4; by sequence model)
- Shewanella pealeana (strain ATCC 700345 / ANG-SQ1): thiI, tRNA sulfurtransferase (A8H6W6; by sequence model)
- Shewanella piezotolerans (strain WP3 / JCM 13877): thiI, tRNA sulfurtransferase (B8CQH4; by sequence model)
- Shewanella putrefaciens (strain CN-32 / ATCC BAA-453): thiI, tRNA sulfurtransferase (A4Y4X5; by sequence model)
- Shewanella sediminis (strain HAW-EB3): thiI, tRNA sulfurtransferase (A8FYK5; by sequence model)
- Shewanella sp. (strain ANA-3): thiI, tRNA sulfurtransferase (A0KZA4; by sequence model)
- Shewanella sp. (strain MR-4): thiI, tRNA sulfurtransferase (Q0HGM0; by sequence model)
- Shewanella sp. (strain MR-7): thiI, tRNA sulfurtransferase (Q0HSX1; by sequence model)
- Shewanella sp. (strain W3-18-1): thiI, tRNA sulfurtransferase (A1RLU8; by sequence model)
- Shewanella woodyi (strain ATCC 51908 / MS32): thiI, tRNA sulfurtransferase (B1KQY3; by sequence model)
- Shigella boydii serotype 18 (strain CDC 3083-94 / BS512): thiI, tRNA sulfurtransferase (B2U4M7; by sequence model)
- Shigella boydii serotype 4 (strain Sb227): thiI, tRNA sulfurtransferase (Q325H8; by sequence model)
- Shigella dysenteriae serotype 1 (strain Sd197): thiI, tRNA sulfurtransferase (Q32JI1; by sequence model)
- Shigella flexneri: thiI, tRNA sulfurtransferase (Q83SG1; by sequence model)
- Shigella flexneri serotype 5b (strain 8401): thiI, tRNA sulfurtransferase (Q0T7G6; by sequence model)
- Shigella sonnei (strain Ss046): thiI, tRNA sulfurtransferase (Q3Z4Y6; by sequence model)
- Shouchella clausii (strain KSM-K16) (Alkalihalobacillus clausii): thiI, Probable tRNA sulfurtransferase (Q5WEC6; by sequence model)
- Sodalis glossinidius (strain morsitans): thiI, tRNA sulfurtransferase (Q2NV91; by sequence model)
- Staphylococcus aureus (strain COL): thiI, Probable tRNA sulfurtransferase (Q5HF59; by sequence model)
- Staphylococcus aureus (strain JH1): thiI, Probable tRNA sulfurtransferase (A6U2I2; by sequence model)
- Staphylococcus aureus (strain JH9): thiI, Probable tRNA sulfurtransferase (A5ITN8; by sequence model)
- Staphylococcus aureus (strain MRSA252): thiI, Probable tRNA sulfurtransferase (Q6GFZ2; by sequence model)
- Staphylococcus aureus (strain MSSA476): thiI, Probable tRNA sulfurtransferase (Q6G8L2; by sequence model)
- Staphylococcus aureus (strain MW2): thiI, Probable tRNA sulfurtransferase (Q8NW49; by sequence model)
- Staphylococcus aureus (strain Mu3 / ATCC 700698): thiI, Probable tRNA sulfurtransferase (A7X3E5; by sequence model)
- Staphylococcus aureus (strain Mu50 / ATCC 700699): thiI, Probable tRNA sulfurtransferase (Q931P5; by sequence model)
- Staphylococcus aureus (strain N315): thiI, Probable tRNA sulfurtransferase (Q99TE8; by sequence model)
- Staphylococcus aureus (strain NCTC 8325 / PS 47): thiI, Probable tRNA sulfurtransferase (Q2FXL1; by sequence model)
- Staphylococcus aureus (strain Newman): thiI, Probable tRNA sulfurtransferase (A6QHP9; by sequence model)
- Staphylococcus aureus (strain USA300 / TCH1516): thiI, Probable tRNA sulfurtransferase (A8Z2N1; by sequence model)
- Staphylococcus aureus (strain USA300): thiI, Probable tRNA sulfurtransferase (Q2FG23; by sequence model)
- Staphylococcus aureus (strain bovine RF122 / ET3-1): thiI, Probable tRNA sulfurtransferase (Q2YTF0; by sequence model)
- Staphylococcus epidermidis (strain ATCC 12228 / FDA PCI 1200): thiI, Probable tRNA sulfurtransferase (Q8CNW7; by sequence model)
- Staphylococcus epidermidis (strain ATCC 35984 / DSM 28319 / BCRC 17069 / CCUG 31568 / BM 3577 / RP62A): thiI, Probable tRNA sulfurtransferase (Q5HNJ0; by sequence model)
- Staphylococcus haemolyticus (strain JCSC1435): thiI, Probable tRNA sulfurtransferase (Q4L756; by sequence model)
- Staphylococcus saprophyticus subsp. saprophyticus (strain ATCC 15305 / DSM 20229 / NCIMB 8711 / NCTC 7292 / S-41): thiI, Probable tRNA sulfurtransferase (Q49YE8; by sequence model)
- Streptococcus agalactiae serotype III (strain NEM316): thiI, Probable tRNA sulfurtransferase (Q8E4F9; by sequence model)
- Streptococcus agalactiae serotype Ia (strain ATCC 27591 / A909 / CDC SS700): thiI, Probable tRNA sulfurtransferase (Q3K0E0; by sequence model)
- Streptococcus agalactiae serotype V (strain ATCC BAA-611 / 2603 V/R): thiI, Probable tRNA sulfurtransferase (Q8DYV1; by sequence model)
- Streptococcus equi subsp. equi (strain 4047): thiI, Probable tRNA sulfurtransferase (C0M8U4; by sequence model)
- Streptococcus equi subsp. zooepidemicus (strain H70): thiI, Probable tRNA sulfurtransferase (C0MGK8; by sequence model)
- Streptococcus gordonii (strain Challis / ATCC 35105 / BCRC 15272 / CH1 / DL1 / V288): thiI, Probable tRNA sulfurtransferase (A8AWF4; by sequence model)
- Streptococcus mutans serotype c (strain ATCC 700610 / UA159): thiI, Probable tRNA sulfurtransferase (Q8DUR1; by sequence model)
- Streptococcus pneumoniae (strain 70585): thiI, Probable tRNA sulfurtransferase (C1C6L4; by sequence model)
- Streptococcus pneumoniae (strain ATCC 700669 / Spain 23F-1): thiI, Probable tRNA sulfurtransferase (B8ZNS6; by sequence model)
- Streptococcus pneumoniae (strain ATCC BAA-255 / R6): thiI, Probable tRNA sulfurtransferase (Q8DQ92; by sequence model)
- Streptococcus pneumoniae (strain CGSP14): thiI, Probable tRNA sulfurtransferase (B2IP11; by sequence model)
- Streptococcus pneumoniae (strain Hungary19A-6): thiI, Probable tRNA sulfurtransferase (B1IB49; by sequence model)
- Streptococcus pneumoniae (strain JJA): thiI, Probable tRNA sulfurtransferase (C1CDN0; by sequence model)
- Streptococcus pneumoniae (strain P1031): thiI, Probable tRNA sulfurtransferase (C1CJW9; by sequence model)
- Streptococcus pneumoniae (strain Taiwan19F-14): thiI, Probable tRNA sulfurtransferase (C1CS14; by sequence model)
- Streptococcus pneumoniae serotype 19F (strain G54): thiI, Probable tRNA sulfurtransferase (B5E3Y2; by sequence model)
- Streptococcus pneumoniae serotype 2 (strain D39 / NCTC 7466): thiI, Probable tRNA sulfurtransferase (Q04L36; by sequence model)
- Streptococcus pneumoniae serotype 4 (strain ATCC BAA-334 / TIGR4): thiI, Probable tRNA sulfurtransferase (Q97RE1; by sequence model)
- Streptococcus pyogenes serotype M1: thiI, Probable tRNA sulfurtransferase (Q9A0D8; by sequence model)
- Streptococcus pyogenes serotype M12 (strain MGAS2096): thiI, Probable tRNA sulfurtransferase (Q1JCG0; by sequence model)
- Streptococcus pyogenes serotype M12 (strain MGAS9429): thiI, Probable tRNA sulfurtransferase (Q1JMD8; by sequence model)
- Streptococcus pyogenes serotype M18 (strain MGAS8232): thiI, Probable tRNA sulfurtransferase (Q8P1G9; by sequence model)
- Streptococcus pyogenes serotype M2 (strain MGAS10270): thiI, Probable tRNA sulfurtransferase (Q1JHI4; by sequence model)
- Streptococcus pyogenes serotype M28 (strain MGAS6180): thiI, Probable tRNA sulfurtransferase (Q48U81; by sequence model)
- Streptococcus pyogenes serotype M3 (strain ATCC BAA-595 / MGAS315): thiI, Probable tRNA sulfurtransferase (P0DF94; by sequence model)
- Streptococcus pyogenes serotype M3 (strain SSI-1): thiI, Probable tRNA sulfurtransferase (P0DF95; by sequence model)
- Streptococcus pyogenes serotype M4 (strain MGAS10750): thiI, Probable tRNA sulfurtransferase (Q1J7A5; by sequence model)
- Streptococcus pyogenes serotype M49 (strain NZ131): thiI, Probable tRNA sulfurtransferase (B5XKV0; by sequence model)
- Streptococcus pyogenes serotype M5 (strain Manfredo): thiI, Probable tRNA sulfurtransferase (A2RF72; by sequence model)
- Streptococcus pyogenes serotype M6 (strain ATCC BAA-946 / MGAS10394): thiI, Probable tRNA sulfurtransferase (Q5XCT0; by sequence model)
- Streptococcus sanguinis (strain SK36): thiI, Probable tRNA sulfurtransferase (A3CMR7; by sequence model)
- Streptococcus suis (strain 05ZYH33): thiI, Probable tRNA sulfurtransferase (A4VUF4; by sequence model)
- Streptococcus suis (strain 98HAH33): thiI, Probable tRNA sulfurtransferase (A4W0P5; by sequence model)
- Streptococcus uberis (strain ATCC BAA-854 / 0140J): thiI, Probable tRNA sulfurtransferase (B9DU51; by sequence model)
- Sulfolobus acidocaldarius (strain ATCC 33909 / DSM 639 / JCM 8929 / NBRC 15157 / NCIMB 11770): thiI, Probable tRNA sulfurtransferase (Q4J6G3; by sequence model)
- Sulfurisphaera tokodaii (strain DSM 16993 / JCM 10545 / NBRC 100140 / 7) (Sulfolobus tokodaii): thiI, Probable tRNA sulfurtransferase (Q96YE5)
- Thermoanaerobacter pseudethanolicus (strain ATCC 33223 / 39E) (Clostridium thermohydrosulfuricum): thiI, Probable tRNA sulfurtransferase (B0K8J2; by sequence model)
- Thermoanaerobacter sp. (strain X514): thiI, Probable tRNA sulfurtransferase (B0K3I5; by sequence model)
- Thermococcus kodakarensis (strain ATCC BAA-918 / JCM 12380 / KOD1) (Pyrococcus kodakaraensis (strain KOD1)): thiI, Probable tRNA sulfurtransferase (Q5JCY1; by sequence model)
- Thermoplasma acidophilum (strain ATCC 25905 / DSM 1728 / JCM 9062 / NBRC 15155 / AMRC-C165): thiI, tRNA sulfurtransferase (Q9HKT9; by sequence model)
- Thermoplasma volcanium (strain ATCC 51530 / DSM 4299 / JCM 9571 / NBRC 15438 / GSS1): thiI, tRNA sulfurtransferase (Q97AK6; by sequence model)
- Thermotoga maritima (strain ATCC 43589 / DSM 3109 / JCM 10099 / NBRC 100826 / MSB8): thiI, Probable tRNA sulfurtransferase (Q9X220; by sequence model)
- Thermus thermophilus (strain ATCC 27634 / DSM 579 / HB8): thiI, Probable tRNA sulfurtransferase (Q5SHD4; by sequence model)
- Thermus thermophilus (strain ATCC BAA-163 / DSM 7039 / HB27): thiI, Probable tRNA sulfurtransferase (Q72HP1; by sequence model)
- Tolumonas auensis (strain DSM 9187 / NBRC 110442 / TA 4): thiI, tRNA sulfurtransferase (C4LAC1; by sequence model)
- Treponema pallidum (strain DSM 117211 / Nichols): thiI, Probable tRNA sulfurtransferase (O83570; by sequence model)
- Treponema pallidum subsp. pallidum (strain SS14): thiI, Probable tRNA sulfurtransferase (B2S3F1; by sequence model)
- Ureaplasma parvum serovar 3 (strain ATCC 27815 / 27 / NCTC 11736): thiI, Probable tRNA sulfurtransferase (B1AJ58; by sequence model)
- Ureaplasma parvum serovar 3 (strain ATCC 700970): thiI, Probable tRNA sulfurtransferase (Q9PQ71; by sequence model)
- Ureaplasma urealyticum serovar 10 (strain ATCC 33699 / Western): thiI, Probable tRNA sulfurtransferase (B5ZBR5; by sequence model)
- Vibrio atlanticus (strain LGP32) (Vibrio splendidus (strain Mel32)): thiI, tRNA sulfurtransferase (B7VJ96; by sequence model)
- Vibrio campbellii (strain ATCC BAA-1116): thiI, tRNA sulfurtransferase (A7MYC5; by sequence model)
- Vibrio cholerae serotype O1 (strain ATCC 39315 / El Tor Inaba N16961): thiI, tRNA sulfurtransferase (Q9KTK8; by sequence model)
- Vibrio parahaemolyticus serotype O3:K6 (strain RIMD 2210633): thiI, tRNA sulfurtransferase (Q87RT6; by sequence model)
- Vibrio vulnificus (strain CMCP6): thiI, tRNA sulfurtransferase (Q8DFA8; by sequence model)
- Vibrio vulnificus (strain YJ016): thiI, tRNA sulfurtransferase (Q7MN44; by sequence model)
- Yersinia enterocolitica serotype O:8 / biotype 1B (strain NCTC 13174 / 8081): thiI, tRNA sulfurtransferase (A1JNR2; by sequence model)
- Yersinia pestis: thiI, tRNA sulfurtransferase (Q8ZC49; by sequence model)
- Yersinia pestis (strain Pestoides F): thiI, tRNA sulfurtransferase (A4TPF8; by sequence model)
- Yersinia pestis bv. Antiqua (strain Angola): thiI, tRNA sulfurtransferase (A9QZR9; by sequence model)
- Yersinia pestis bv. Antiqua (strain Antiqua): thiI, tRNA sulfurtransferase (Q1C4J3; by sequence model)
- Yersinia pestis bv. Antiqua (strain Nepal516): thiI, tRNA sulfurtransferase (Q1CL83; by sequence model)
- Yersinia pseudotuberculosis serotype I (strain IP32953): thiI, tRNA sulfurtransferase (Q66DV0; by sequence model)
- Yersinia pseudotuberculosis serotype IB (strain PB1/+): thiI, tRNA sulfurtransferase (B2K6U1; by sequence model)
- Yersinia pseudotuberculosis serotype O:1b (strain IP 31758): thiI, tRNA sulfurtransferase (A7FLE0; by sequence model)
- Yersinia pseudotuberculosis serotype O:3 (strain YPIII): thiI, tRNA sulfurtransferase (B1JID5; by sequence model)

Literature: PMID:4987417, PMID:5541999, PMID:11443125, PMID:24705700, PMID:5334200, PMID:10753862, PMID:15037613, PMID:5334201, PMID:27791189
